Reaction: 3 Malonyl-CoA + Cinnamoyl-CoA <-> 4 Coenzyme A + 3 CO2 + (2RS)-4-Arsono-2-hydroxybutanoyl phosphate (SABIO-RK)